Target: MTMR10
Organism: Homo sapiens
Identifier: Q9NXD2
Protein name: Myotubularin-related protein 10

Regulation collected from pathway and interaction resources:
- Binding partners, no direction known: SMAD5 [HPRD, SPIKE; PMID 15231748]; SMAD9 [HPRD, SPIKE; PMID 15231748]

Intercellular roles and location: intracellular
NetPath pathways: T Cell Receptor (TCR); Thymic stromal lymphopoietin (TSLP)